(S)-N-Methylcanadine (cpd01863) in ModelSEED biochemistry

formula C21H24NO4, charge 1, mass 354.0; SMILES COc1ccc2c(c1OC)C[N+]1(C)CCc3cc4c(cc3[C@@H]1C2)OCO4; InChIKey IPABSWBNWMXCHM-LBOXEOMUSA-N

Synonyms: (13aS)-9,10-dimethoxy-7-methyl-5,8,13,13a-tetrahydro-2H,6H-[1,3]dioxolo[4,5-g]isoquino[3,2-a]isoquinolinium; (S)-cis-N-Methylcanadine

KEGG C02915; MetaCyc S-N-METHYLCANADINE; ChEBI 16512

Formed in:
- S-Adenosyl-L-methionine + (S)-Canadine <=> S-Adenosyl-homocysteine + (S)-N-Methylcanadine (rxn13993, EC 2.1.1.122)
Consumed in:
- NADPH + O2 + (S)-N-Methylcanadine => H2O + NADP + Allocryptopine (rxn02715, EC 1.14.13.37)
- O2 + (S)-N-Methylcanadine + Reduced flavin <=> H2O + 2 H+ + Allocryptopine + Flavin (rxn42626, EC 1.14.14.97)
- O2 + (S)-N-Methylcanadine + Reduced flavin <=> H2O + H+ + Flavin + (S)-1-hydroxy-N-methylcanadine (rxn48380, EC 1.14.14.fj)
- O2 + (S)-N-Methylcanadine + reduced [NADPH--hemoprotein reductase] <=> H2O + 2 H+ + Allocryptopine + oxidized [NADPH--hemoprotein reductase] (rxn49564)
- O2 + (S)-N-Methylcanadine + reduced [NADPH--hemoprotein reductase] <=> H2O + H+ + (S)-1-hydroxy-N-methylcanadine + oxidized [NADPH--hemoprotein reductase] (rxn54280)